# RNA 3'-terminal phosphate cyclase (ATP)
KEGG ortholog K01974
Symbol: RTCA, rtcA
EC: 6.5.1.4

Functional classification
  KEGG Orthology (KO) > Not Included in Pathway or Brite > Unclassified: metabolism > Enzymes with EC numbers
  Enzymes > 6. Ligases > 6.5  Forming phosphoric-ester bonds > 6.5.1  Ligases that form phosphoric-ester bonds (only sub-subclass identified to date) > 6.5.1.4  RNA 3'-terminal-phosphate cyclase (ATP)

Genes in model organisms
  Homo sapiens (human): RTCA
  Mus musculus (house mouse): Rtca
  Drosophila melanogaster (fruit fly): Rtca
  Escherichia coli K-12 MG1655: rtcA
  Rattus norvegicus (rat): Rtca
  Danio rerio (zebrafish): rtca
  Pseudomonas aeruginosa PAO1: rtcA

Cross-references
  COG: COG0430
  GO: 0003963

References
  Genschik P et al. Characterization of the Escherichia coli RNA 3'-terminal phosphate cyclase and its sigma54-regulated operon. J Biol Chem 273:25516-26 (1998) PMID:9738023
